Mcm2 (MGI:MGI:105380)
GO-CAM causal activity model. Organism: Mus musculus.

Annotated activities:
- Mcm2 has DNA replication origin binding [direct assay: PMID 12941272]
- Mcm2 has histone binding [direct assay: PMID 11568184]
- Mcm2 acts causally upstream of or within DNA replication [direct assay: PMID 11568184]
- Mcm2 acts causally upstream of or within cellular response to interleukin-4 [direct assay: PMID 9798653]
- Mcm2 acts in DNA replication [direct assay: PMID 11568184]
- Mcm2 acts causally upstream of or within nucleosome assembly [direct assay: PMID 11568184]
- Mcm2 acts causally upstream of or within DNA replication initiation [author statement supported by traceable reference: PMID 11568184]
Other statements:
- Mcm2 (contributes to DNA helicase activity) [mutant phenotype: PMID 11568184]
- Mcm2 (located in nucleus) [direct assay: PMID 10531422]
- Mcm2 (part of nuclear origin of replication recognition complex) [direct assay: PMID 12941272]